Regulon: ZntR regulon
Organism: Sphingopyxis alaskensis RB2256
Source: RegPrecise 3
Regulator type: Transcription factor
Regulation mode: activator
Size: 1 genes in 1 operons
Method: comparative genomics reconstruction; positions are relative to the first gene's start codon
Biological process: Zinc resistance
Effector: Zinc ion, (Zn2+)
Regulator family: MerR
Regulator locus tag: Sala_2470
Regulog: ZntR - Sphingomonadales

Regulated operons:
- zntR. Site: ACCTTGGACCATGGTCCAACCT at -41 (score 4.7). Genes: zntR (Sala_2470): Zinc resistance ranscriptional regulator, MerR family.
